MNXR114546: reaction in the MetaNetX namespace

Reaction: acarbose 7(IV)-phosphate (MNXM146521) = dTDP-acarviose-7-phosphate (MNXM164750)
Not balanced or not checked.
Compounds:
- acarbose 7(IV)-phosphate (MNXM146521; chebi:84975), C25H43NO21P, charge -1, SMILES C[C@H]1O[C@H](O[C@H]2[C@H](O)[C@@H](O)[C@@H](O[C@H]3[C@H](O)[C@@H](O)C(O)O[C@@H]3CO)O[C@@H]2CO)[C@H](O)[C@@H](O)[C@@H]1[NH2+][C@H]1C=C(COP(=O)([O-])[O-])[C@@H](O)[C@H](O)[C@H]1O
- dTDP-acarviose-7-phosphate (MNXM164750; keggC:C21208), C23H38N3O21P3, charge 0, SMILES CC1=CN([C@H]2C[C@H](O)[C@@H](COP(=O)(O)OP(=O)(O)O[C@H]3O[C@H](C)[C@@H](N[C@H]4C=C(COP(=O)(O)O)[C@@H](O)[C@H](O)[C@H]4O)[C@H](O)[C@H]3O)O2)C(=O)NC1=O

The same reaction in each source database:
- KEGG R11248: dTDP-acarviose-7-phosphate <=> Acarbose 7IV-phosphate
